# surfactin/lichenysin synthetase A
KEGG ortholog K15654
Symbol: srfAA, licA, lchAA

[Pathways]
Nonribosomal peptide structures (map01054)
Quorum sensing (map02024)

[Functional classification]
KEGG Orthology (KO) > Brite Hierarchies > Protein families: metabolism > Polyketide biosynthesis proteins
Polyketide biosynthesis proteins > Nonribosomal peptide synthetase (NRPS) > Linear NRPS > Surfactin family lipopeptide synthetase

[Genes in model organisms]
Bacillus subtilis subsp. subtilis 168: srfAA

[References]
Nerurkar AS. Structural and molecular characteristics of lichenysin and its relationship with surface activity. Adv Exp Med Biol 672:304-15 (2010) doi:10.1007/978-1-4419-5979-9_23
Tapi A et al. New approach for the detection of non-ribosomal peptide synthetase genes in Bacillus strains by polymerase chain reaction. Appl Microbiol Biotechnol 85:1521-31 (2010) doi:10.1007/s00253-009-2176-4
Konz D et al. Molecular and biochemical characterization of the protein template controlling biosynthesis of the lipopeptide lichenysin. J Bacteriol 181:133-40 (1999) PMID:9864322
